Pathway figure: Current aspects of targeting cellular senescence for the therapy of neurodegenerative diseases
Paper: Current aspects of targeting cellular senescence for the therapy of neurodegenerative diseases. Ravindran Jaganathan, et al. Front Aging Neurosci. 2025;17(NA). PMC12507758, F1
Automatic matches of the figure's words to Homo sapiens gene names (unchecked): DEPTOR, MLST8, PRR5, SGK1

Caption: The key markers involved in the mTOR pathway activation via various factors like stress, energy, growth factors, amino acids and cellular senescence
